Drug: Zansecimab (USAN)
KEGG drug D11904

Properties
  Formula: C6438H9888N1704O2034S48
  Exact mass: 145150.9278
  Mol weight: 145240.7137
  Type: Peptide Monoclonal antibody
  Sequence: (Heavy chain) QVQLVQSGAE VKKPGASVKV SCKASGYSFT DYNMVWVRQA PGQGLEWMGY IDPYNGGTGY NQKFEGRVTM TTDTSTSTAY MELRSLRSDD TAVYYCARTR DRYDVWYFDV WGQGTLVTVS SASTKGPSVF PLAPCSRSTS ESTAALGCLV KDYFPEPVTV SWNSGALTSG VHTFPAVLQS SGLYSLSSVV TVPSSSLGTK TYTCNVDHKP SNTKVDKRVE SKYGPPCPPC PAPEAAGGPS VFLFPPKPKD TLMISRTPEV TCVVVDVSQE DPEVQFNWYV DGVEVHNAKT KPREEQFNST YRVVSVLTVL HQDWLNGKEY KCKVSNKGLP SSIEKTISKA KGQPREPQVY TLPPSQEEMT KNQVSLTCLV KGFYPSDIAV EWESNGQPEN NYKTTPPVLD SDGSFFLYSR LTVDKSRWQE GNVFSCSVMH EALHNHYTQK SLSLSLG (Light chain) DIQMTQSPSS VSASVGDRVT ITCKASQDVY IAVAWYQQKP GKAPKLLIYW ASTRDTGVPS RFSGSGSGTD FTLTISSLQP EDFATYYCHQ YSSYPPTFGG GTKVEIKRTV AAPSVFIFPP SDEQLKSGTA SVVCLLNNFY PREAKVQWKV DNALQSGNSQ ESVTEQDSKD STYSLSSTLT LSKADYEKHK VYACEVTHQG LSSPVTKSFN RGEC (Disulfide bridge: H22-H96, H135-L214, H148-H204, H227-H'227, H230-H'230, H262-H322, H368-H426, H'22-H'96, H'135-L'214, H'148-H'204, H'262-H'322, H'368-H'426, L23-L88, L134-L194, L'23-L'88, L'134-L'194)

Efficacy
  Anti-angiopoietin 2 antibody

Targets
  ANGPT2

Pathways of the targets
  MAPK signaling pathway (hsa04010)

Classification
  Target-based classification of drugs > Cytokines and receptors > Cytokines > Growth factors (RTK-binding) > ANGPT2

Comment
  Enhancing endothelial stabilization and prevention of acute respiratory distress syndrome (ARDS) in patients with COVID-19

Cross-references
  CAS: 2415205-37-5
